A biochemical reaction

[Equation]
2-Carboxy-2,5-dihydro-5-oxofuran-2-acetate <=> 3-Carboxy-cis,cis-muconate

[Compounds]
* 3-Carboxy-cis,cis-muconate (C01163, C7H6O6)
* 2-Carboxy-2,5-dihydro-5-oxofuran-2-acetate (C01278, C7H6O6)

[Substrate-product pairs]
* 3-Carboxy-cis,cis-muconate / 2-Carboxy-2,5-dihydro-5-oxofuran-2-acetate (RC00902)

[Pathways]
* Benzoate degradation (map00362)
* Metabolic pathways (map01100)
* Microbial metabolism in diverse environments (map01120)
* Degradation of aromatic compounds (map01220)

Name of this reaction: 2-carboxy-2,5-dihydro-5-oxofuran-2-acetate lyase (decyclizing)
KEGG reaction R03307

[Enzymes]
* 3-carboxy-cis,cis-muconate cycloisomerase (EC 5.5.1.2)

[Orthologs]
* 3-carboxy-cis,cis-muconate cycloisomerase (pcaB, K01857)

[Cross-references]
* RHEA: 23659
